# CPEB4
Organism: Homo sapiens
Identifier: Q17RY0
Protein name: Cytoplasmic polyadenylation element-binding protein 4

Regulation collected from pathway and interaction resources:
AR (Androgen receptor) regulates transcription of CPEB4 [HTRIdb; PMID 20610535]
FOXP3 (Forkhead box protein P3) regulates transcription of CPEB4 [HTRIdb; PMID 20554955]
hsa-miR-26a-5p targets the mRNA of CPEB4 [miRTarBase; PMID 20660482]
hsa-miR-29a-3p targets the mRNA of CPEB4 [miRTarBase; PMID 20660482]
hsa-miR-550a-5p targets the mRNA of CPEB4 [miRTarBase; PMID 23145039]

Intercellular roles and location: intracellular